Possible Homo sapiens genes, matched automatically to the figure's text: GH2, FBP1, FBP2

Caption: The changed metabolic pathways due to S. cerevisiae fermentation in B. napus bee pollen based on KEGG pathway analysis. The red frame represented that the content of those highlighted metabolites was significantly increased in the fermented bee pollen compared to the unfermented bee pollen. The color bar from blue to red indicated the metabolite level from low to high.
Paper: A Combined Proteomic and Metabolomic Strategy for Allergens Characterization in Natural and Fermented Brassica napus Bee Pollen. Shuting Yin, et al. Front Nutr. 2022;9:822033. PMC8833084, F5
Pathway figure: Combined Proteomic and Metabolomic Strategy for Allergens Characterization in Natural and Fermented Brassica napus Bee Pollen
